MNXR198198: UDPglucose:trans-2-hydroxycinnamate O-beta-D-glucosyltransferase

Reaction: UDP (MNXM1102128) + trans-beta-D-glucosyl-2-hydroxycinnamate (MNXM1369031) + H(+) (MNXM1) = UDP-alpha-D-glucose (MNXM1364019) + trans-2-coumarate (MNXM1364408)
Mass and charge balanced.
Compounds:
- UDP (MNXM1102128; chebi:58223), C9H11N2O12P2, charge -3, SMILES O=C1C=CN([C@@H]2O[C@H](COP(=O)([O-])OP(=O)([O-])[O-])[C@@H](O)[C@H]2O)C(=O)N1
- trans-beta-D-glucosyl-2-hydroxycinnamate (MNXM1369031; chebi:58181), C15H17O8, charge -1, SMILES O=C([O-])/C=C/C1=C(O[C@@H]2O[C@H](CO)[C@@H](O)[C@H](O)[C@H]2O)C=CC=C1
- H(+) (MNXM1; mnx:PROTON), H, charge 1, SMILES [H+]
- UDP-alpha-D-glucose (MNXM1364019; chebi:58885), C15H22N2O17P2, charge -2, SMILES O=C1C=CN([C@@H]2O[C@H](COP(=O)([O-])OP(=O)([O-])O[C@H]3O[C@H](CO)[C@@H](O)[C@H](O)[C@H]3O)[C@@H](O)[C@H]2O)C(=O)N1
- trans-2-coumarate (MNXM1364408; chebi:12875), C9H7O3, charge -1, SMILES O=C([O-])/C=C/C1=C(O)C=CC=C1
EC numbers: 2.4.1.114 (2-coumarate O-beta-glucosyltransferase)

The same reaction in each source database:
- KEGG R03710 (UDPglucose:trans-2-hydroxycinnamate O-beta-D-glucosyltransferase): UDP-glucose + trans-2-Hydroxycinnamate <=> UDP + trans-beta-D-Glucosyl-2-hydroxycinnamate
- MetaCyc 2.4.1.114-RXN: UDP-alpha-D-glucose + trans-2-coumarate => H+ + trans-beta-D-glucosyl-2-hydroxycinnamate + UDP
- Rhea 10236: trans-2-coumarate + UDP-alpha-D-glucose = trans-beta-D-glucosyl-2-hydroxycinnamate + UDP + H(+)
- ModelSEED rxn02634 (UDPglucose:trans-2-hydroxycinnamate O-beta-D-glucosyltransferase; 2-coumarate O-beta-glucosyltransferase; R03710; UDP-glucose:trans-2-hydroxycinnamate O-beta-D-glucosyltransferase; UDPG:o-coumaric acid O-glucosyltransferase; uridine diphosphoglucose-o-coumarate glucosyltransferase): UDP-glucose + trans-2-Hydroxycinnamate = UDP + beta-D-Glucosyl-2-coumarate
- ModelSEED rxn17499 (2-coumarate O-beta-glucosyltransferase; 2.4.1.114-RXN.c; UDP-glucose:trans-2-hydroxycinnamate O-beta-D-glucosyltransferase; UDPG:o-coumaric acid O-glucosyltransferase; uridine diphosphoglucose-o-coumarate glucosyltransferase): trans-2-Hydroxycinnamate + UDP-GLUCOSE = UDP + beta-D-Glucosyl-2-coumarate
- ModelSEED rxn32130 (2-coumarate O-beta-glucosyltransferase; UDP-glucose:trans-2-hydroxycinnamate O-beta-D-glucosyltransferase; UDPG:o-coumaric acid O-glucosyltransferase; UDPglucose:trans-2-hydroxycinnamate O-beta-D-glucosyltransferase; rxn44_v; uridine diphosphoglucose-o-coumarate glucosyltransferase): UDP-glucose + trans-2-Hydroxycinnamate = UDP + beta-D-Glucosyl-2-coumarate
- ModelSEED rxn32131 (2-coumarate O-beta-glucosyltransferase; UDP-glucose:trans-2-hydroxycinnamate O-beta-D-glucosyltransferase; UDPG:o-coumaric acid O-glucosyltransferase; UDPglucose:trans-2-hydroxycinnamate O-beta-D-glucosyltransferase; rxn44_p; uridine diphosphoglucose-o-coumarate glucosyltransferase): UDP-glucose + trans-2-Hydroxycinnamate = UDP + beta-D-Glucosyl-2-coumarate
